# F-BAR domain containing
Organism: Homo sapiens
Source: HGNC, mainclass

Members (23):
- ARHGAP4, ARHGAP45, FCHO1, FCHO2, FCHSD1, FCHSD2, FER, FES, FNBP1, FNBP1L, GAS7, NOSTRIN, PACSIN1, PACSIN2, PACSIN3, PSTPIP1, PSTPIP2, SRGAP1, SRGAP2, SRGAP2B, SRGAP2C, SRGAP3, TRIP10